Grk3 (G protein-coupled receptor kinase 3)
Rattus norvegicus, PhosphoSitePlus kinase-substrate dataset

Notation: residue and position, then seven residues on each side, with modifiable residues in lower case

Substrates (1):
- Sstr2 (somatostatin receptor 2): T353 DKsRLNEttEtQRtL (in vivo, human kinase); T359 EttEtQRtLLNGDLQ (in vivo, human kinase); T356 RLNEttEtQRtLLNG (in vivo, human kinase); T354 KsRLNEttEtQRtLL (in vivo, human kinase)
